EC 2.4.1.232: initiation-specific alpha-1,6-mannosyltransferase (BRENDA) (part 1 of 2)
Reaction: Transfers an alpha-D-mannosyl residue from GDP-mannose into lipid-linked oligosaccharide, forming an alpha-(1->6)-D-mannosyl-D-mannose linkage
Class: Transferases > Glycosyltransferases > Hexosyltransferases
Synonyms: alpha-1,6-mannosyltransferase, alpha-1,6-MT, alpha-mannosyltransferase, alpha1,6-mannosyltransferase KlOch1p, alpha1-6-mannosyltransferase, Anl1p, Anp1p, Dol-P-Man:Man7GlcNAc2-PP-Dol-alpha1-6-mannosyltransferase, GDP-mannose:glycolipid 1,6-alpha-D-mannosyltransferase, GDP-mannose:oligosaccharide 1,6-alpha-D-mannosyltransferase, glycolipid 6-alpha-mannosyltransferase, glycoprotein alpha1-6-mannosyltransferase, HpOCH1, initiation-specific alpha-1,6-mannosyltransferase, mannosyltransferase, guanosine diphosphomannose-glycoprotein alpha1-6-, Mnn9, Mnn9p, Och1p, ScMnn9p, SpOch1p, TbALG12, YlOch1p
KEGG pathways: Various types of N-glycan biosynthesis
MetaCyc pathways: protein N-glycosylation processing of mannoproteins (cis-Golgi, yeast); protein N-glycosylation processing of proteins targeted for retention in cellular organelles (cis-Golgi, yeast)

Yip, C.L.; Welch, S.K.; Klebl, F.; Gilbert, T.; Seidel, P.; Grant, F.; O'Hara, P.J.; MacKay, V.L. Cloning and analysis of the Saccharomyces cerevisiae MNN9 and MNN1 genes required for complex glycosylation of secreted proteins (1994), Proc. Natl. Acad. Sci. USA, 91, 2723-2727.
Organisms: Saccharomyces cerevisiae, Saccharomyces cerevisiae A
Protein: Mnn9p [Saccharomyces cerevisiae]
Natural substrates and products: Mnn9p is required for the addition of the long alpha-1,6-mannose backbone of the complex mannan and for the complex glycosylation of secreted proteins [Saccharomyces cerevisiae, Saccharomyces cerevisiae A]
Localisation: membrane (Mnn9p is a membrane-associated protein, type II transmembrane protein) [Saccharomyces cerevisiae]
Variants: Mnn9 mutant strain [Saccharomyces cerevisiae]
Cloning: MNN9 gene encoding Mnn9p is cloned and sequenced [Saccharomyces cerevisiae]

Romero, P.A.; Herscovics, A. Glycoprotein biosynthesis in Saccharomyces cerevisiae. Characterization of alpha-1,6-mannosyltransferase which initiates outer chain formation (1989), J. Biol. Chem., 264, 1946-1950.
Organisms: Saccharomyces cerevisiae
Protein: mnn1 mutant lacking alpha-1,3-mannosyltransferase
Natural substrates and products: involved in glycoprotein biosynthesis, enzyme catalyzes the first step specific to N-linked oligosaccharide synthesis and the biosynthesis of the outer chain of mannoproteins
Substrates and products: GDP-mannose + Manalpha(1-2)Manalpha(1-6)[Manalpha(1-2)Manalpha(1-3)]Manalpha(1-6)[Manalpha(1-2)Manalpha(1-2)Manalpha(1-3)]Manbeta(1-4)GlcNAc -> GDP + Manalpha(1-2)[Manalpha(1-6)]Manalpha(1-6)[Manalpha(1-2)Manalpha(1-3)]Manalpha(1-6)[Manalpha(1-2)Manalpha(1-2)Manalpha(1-3)]Manbeta(1-4)GlcNAc (Man9GlcNAc from rat liver glycoproteins and thyroglobulin, enzyme initiates outer chain synthesis, the mannose residue added is alpha-1,6-linked to the alpha-1,6-mannose residue of the substrate, removal of the alpha-1,2-linked mannose residue from Man9GlcNAc is not essential for enzyme activity; product: Man10GlcNAc); GDP-mannose + Manalpha(1-2)Manalpha(1-6)[Manalpha(1-3)]Manalpha(1-6)[Manalpha(1-2)Manalpha(1-2)Manalpha(1-3)]Manbeta(1-4)GlcNAc -> GDP + Manalpha(1-2)[Manalpha(1-6)]Manalpha(1-6)[Manalpha(1-3)]Manalpha(1-6)[Manalpha(1-2)Manalpha(1-2)Manalpha(1-3)]Manbeta(1-4)GlcNAc (Man8GlcNAc from rat liver glycoproteins and thyroglobulin, enzyme initiates outer chain synthesis, the mannose residue added is alpha-1,6-linked to the alpha-1,6-mannose residue of the substrate; product: Man9GlcNAc)
Metals and ions: Mn2+ (absolute requirement, optimum concentration: 10 mM, Ca2+, Mg2+, Co2+ or Zn2+ cannot substitute for Mn2+)
Activators (+): Triton X-100 (requirement, maximum activity at 0.5-2%)
KM: 0.35 mM for Manalpha(1-2)Manalpha(1-6)[Manalpha(1-2)Manalpha(1-3)]Manalpha(1-6)[Manalpha(1-2)Manalpha(1-2)Manalpha(1-3)]Manbeta(1-4)GlcNAc; 0.39 mM for Manalpha(1-2)Manalpha(1-6)[Manalpha(1-3)]Manalpha(1-6)[Manalpha(1-2)Manalpha(1-2)Manalpha(1-3)]Manbeta(1-4)GlcNAc
pH optimum: 7.1-7.6 (in Tris maleate buffer)
Temperature optimum: 30 °C (assay at)

Reason, A.J.; Dell, A.; Romero, P.A.; Herscovics, A. Specificity of the mannosyltransferase which initiates outer chain formation in Saccharomyces cerevisiae (1991), Glycobiology, 1, 387-391.
Organisms: Saccharomyces cerevisiae
Protein: mnn1 mutant lacking alpha-1,3-mannosyltransferase
Natural substrates and products: enzyme initiates outer chain formation of oligosaccharides
Substrates and products: GDP-mannose + Man8GlcNAc -> GDP + Man9GlcNAc (Man8GlcNAc from thyroglobulin Man9GlcNAc by treatment with yeast specific mannosidase, specificity, enzyme catalyzes addition of mannose to the alpha-1,3-mannose of the substrate, initiates outer chain formation); GDP-mannose + Man9GlcNAc -> GDP + Man10GlcNAc (Man9GlcNAc from thyroglobulin, specificity, enzyme catalyzes addition of mannose to the alpha-1,3-mannose of the substrate, initiates outer chain formation)

Nakanishi-Shindo, Y.; Nakayama, K.; Tanaka, A.; Toda, Y.; Jigami, Y. Structure of the N-linked oligosaccharides that show the complete loss of alpha-1,6-polymannose outer chain from och1, och1 mnn1, and och1 mnn1 alg3 mutants of Saccharomyces cerevisiae (1993), J. Biol. Chem., 268, 26338-26345.
Organisms: Saccharomyces cerevisiae, Saccharomyces cerevisiae Och1p
Protein: Och1p [Saccharomyces cerevisiae, Saccharomyces cerevisiae Och1p]
Natural substrates and products: Och1p is functional in the initiation of alpha-1,6-polymannose outer chain addition to the N-linked core oligosaccharide in yeast, Man5GlcNAc2 and Man8GlcNAc2 [Saccharomyces cerevisiae, Saccharomyces cerevisiae Och1p]
Variants: och1 mutants, och1 mutation causes a complete loss of the alpha-1,6-polymannose outer chain [Saccharomyces cerevisiae]
Cloning: OCH1 gene encodes Och1p, an alpha-1,6-mannosyltransferase [Saccharomyces cerevisiae]

Yamamoto, K.; Okamoto, M.; Yoko-o, T.; Jigami, Y. Salt stress induces the expression of the Schizosaccharomyces pombe och1+, which encodes an initiation-specific alpha-1,6-mannosyltransferase for N-linked outer chain synthesis of cell wall mannoproteins (2003), Biosci. Biotechnol. Biochem., 67, 927-929.
Organisms: Schizosaccharomyces pombe, Schizosaccharomyces pombe Och1p
Protein: Och1p [Schizosaccharomyces pombe, Schizosaccharomyces pombe Och1p]
Natural substrates and products: enzyme is required for the initiation of outer chain elongation of N-linked oligosaccharides of cell wall mannoproteins, transcriptional control of the och1+ gene, gene expression is not regulated during the cell cycle, but is induced by salt stress through the transcription factor Atf1p [Schizosaccharomyces pombe, Schizosaccharomyces pombe Och1p]
Activators (+): och1+ gene expression is induced by NaCl and KCl through the transcription factor Atf1p [Schizosaccharomyces pombe]
Cloning: transcriptional control of the och1+ gene, gene expression is not regulated during the cell cycle, but is induced by NaCl and KCl through the transcription factor Atf1p [Schizosaccharomyces pombe]

Cui, Z.; Horecka, J.; Jigami, Y. Cdc4 is involved in the transcriptional control of OCH1, a gene encoding alpha-1,6-mannosyltransferase in Saccharomyces cerevisiae (2002), Yeast, 19, 69-77.
Organisms: Saccharomyces cerevisiae, Saccharomyces cerevisiae Och1p
Protein: Och1p [Saccharomyces cerevisiae, Saccharomyces cerevisiae Och1p]
Natural substrates and products: OCH1 gene encoded enzyme initiates the polymannose outer chain elongation of N-glycans, regulation of the OCH1 transcription [Saccharomyces cerevisiae, Saccharomyces cerevisiae Och1p]
Cloning: transcription of the OCH1 gene encoding alpha-1,6-mannosyltransferase is regulated by 2 transcription factors, Swi4 and Skn7, it is controlled by the ubiquitin-dependent degradation pathway [Saccharomyces cerevisiae]

Tsukahara, K.; Watanabe, T.; Yokoo, T.; Chigami, Y. Schizosaccharomyces pombe och1+ gene encoding alpha-1,6-mannosyltransferase and use of och1+ gene knockout fission yeast for production of glycoprteins with reduced glycosylation (2001), Jpn. Kokai Tokkyo Koho, , 11pp.
Organisms: Schizosaccharomyces pombe, Schizosaccharomyces pombe Och1p
Protein: Och1p [Schizosaccharomyces pombe, Schizosaccharomyces pombe Och1p]
Natural substrates and products: SpOch1p is a key enzyme of outer chain elongation of N-linked oligosaccharides [Schizosaccharomyces pombe, Schizosaccharomyces pombe Och1p]
Substrates and products: GDP-mannose + Man9GlcNAc2-PA -> GDP + Man10GlcNAc2-PA (enzyme incorporates alpha-1,6-linked mannose into the substrate) [Schizosaccharomyces pombe, Schizosaccharomyces pombe Och1p]; GDP-mannose + pyridylaminated oligosaccharide acceptor -> ? (substrate specificity) [Schizosaccharomyces pombe, Schizosaccharomyces pombe Och1p]; GDP-mannose + pyridylaminated oligosaccharide acceptor -> ? (SpOch1p) [Schizosaccharomyces pombe, Schizosaccharomyces pombe Och1p]
Variants: och1+ gene deficient strain shows loss of mannose transfer from GDP-mannose to Man9GlcNAc2-PA and loss of high-mannose type sugar chain glycosylation, och1 mutant that does not synthesize the outer chains containing mannose on acid phosphatase [Schizosaccharomyces pombe]
Cloning: och1+ gene encodes alpha-1,6-mannosyltransferase, recombinant expression and cloning, och1+ gene knockout fission yeast [Schizosaccharomyces pombe]

Nakayama, K.; Nakanishi-Shindo, Y.; Tanaka, A.; Haga-Toda, Y.; Jigami, Y. Substrate specificity of alpha-1,6-mannosyltransferase that initiates N-linked mannose outer chain elongation in Saccharomyces cerevisiae (1997), FEBS Lett., 412, 547-550.
Organisms: Saccharomyces cerevisiae, Saccharomyces cerevisiae Och1p
Protein: Och1p [Saccharomyces cerevisiae, Saccharomyces cerevisiae Och1p]
Natural substrates and products: Och1p is essential for the outer chain elongation of N-linked oligosaccharides [Saccharomyces cerevisiae, Saccharomyces cerevisiae Och1p]
Substrates and products: GDP-mannose + Man8GlcNAc2-PA -> GDP + Man9GlcNAc2-PA (best acceptor for Och1p, initiation-specific alpha-1,6-mannosyltransferase that requires the intact structure of Man8GlcNAc for efficient mannose outer chain initiation; product: additional Man is attached with an alpha-1,6-linkage at the site where mannose outer chain elongation initiates) [Saccharomyces cerevisiae, Saccharomyces cerevisiae Och1p]; GDP-mannose + pyridylaminated oligosaccharide acceptor -> ? (substrate specificity) [Saccharomyces cerevisiae, Saccharomyces cerevisiae Och1p]; GDP-mannose + pyridylaminated oligosaccharide acceptor -> ? (various high mannose-type oligosaccharides as acceptors, Man8GlcNAc2-PA is the best acceptor, the loss of 1 or 2 alpha-1,2-mannoses from Man8GlcNAc2 reduces the activity) [Saccharomyces cerevisiae, Saccharomyces cerevisiae Och1p]; no acceptors for Och1p: Man5GlcNAc2 completely lacking alpha-1,2-Man, Man8GlcNAcOH [Saccharomyces cerevisiae, Saccharomyces cerevisiae Och1p]
Cloning: OCH1 gene encodes Och1p, an alpha-1,6-mannosyltransferase [Saccharomyces cerevisiae]

Suzuki, A.; Shibata, N.; Suzuki, M.; Saitoh, F.; Takata, Y.; Oshie, A.; Oyamada, H.; Kobayashi, H.; Suzuki, S.; Okawa, Y. Characterization of alpha-1,6-mannosyltransferase responsible for the synthesis of branched side chains in Candida albicans mannan (1996), Eur. J. Biochem., 240, 37-44.
Organisms: Candida albicans, Candida albicans NIH B-792 serotype B
Protein: NIH B-792 serotype B strain [Candida albicans, Candida albicans NIH B-792 serotype B]
Substrates and products: GDP-mannose + Manalpha(1-3)Manalpha(1-2)Manalpha(1-3)Manalpha(1-2)Man -> GDP + Manalpha(1-3)[Manalpha(1-6)]Manalpha(1-2)Manalpha(1-2)Manalpha(1-2)Man (mannopentaose from Candida albicans, substrate specificity study, structural requirement of enzyme is Manalpha(1-3)Manalpha(1-); product: structure, presence of an alpha-1,6 branching mannose unit) [Candida albicans, Candida albicans NIH B-792 serotype B]; enzyme also transfers the alpha-1,6-linked branching mannose unit to the mannan of Saccharomyces cerevisiae [Candida albicans, Candida albicans NIH B-792 serotype B]

Kojima, H.; Hashimoto, H.; Yoda, K. Interaction among the subunits of Golgi membrane mannosyltransferase complexes of the yeast Saccharomyces cerevisiae (1999), Biosci. Biotechnol. Biochem., 63, 1970-1976.
Organisms: Saccharomyces cerevisiae
Natural substrates and products: GDP-mannose + oligosaccharide acceptor -> ? (Mnn9p is involved in protein mannosylation, incorporates alpha-1,6-linked mannose residues, the elongation of the N-glycan outer chain, initiated by Och1p, is continued by two mannosyltransferase complexes: V-complex composed of Mnn9p and Van1p and A-complex composed of Mnn9p, Anp1p, Hoc1p, Mnn10p and Mnn11p)
Substrates and products: GDP-mannose + oligosaccharide acceptor -> GDP + alpha-mannosyl-1,6-oligosaccharide (Mnn9p incorporates alpha-1,6-linked mannose residues, the elongation of the N-glycan outer chain, initiated by Och1p, is continued by two mannosyltransferase complexes: V-complex composed of Mnn9p and Van1p and A-complex composed of Mnn9p, Anp1p, Hoc1p, Mnn10p and Mnn11p, study of the interactions between the subunits of the mannosyltransferase complexes)
Localisation: Golgi membrane (Mnn9p, type II Golgi membrane protein)
Variants: DELTAmnn9 mutant with N-glycosylation defect, null mutant, chimera Mnn9 proteins
Cloning: MNN9
Names used: Mnn9p (Saccharomyces cerevisiae)

Jungmann, J.; Munro, S. Multi-protein complexes in the cis Golgi of Saccharomyces cerevisiae with alpha-1,6-mannosyltransferase activity (1998), EMBO J., 17, 423-434.
Organisms: Saccharomyces cerevisiae
Natural substrates and products: two distinct Mnn9p-containing multi-protein complexes are responsible for the synthesis and initial branching of the long alpha-1,6-linked backbone of the hypermannose structure attached to many yeast glycoproteins, the long alpha-1,6-linked backbone is attached to an initial alpha-1,6-mannose residue transferred to the core structure by Och1p
Substrates and products: GDP-mannose + alpha-1,6-D-mannobiose -> ? (two distinct Mnn9p-containing multi-protein complexes add multiple mannosyl residues forming a series of poly-mannose structures in vitro, no substrate of Och1p; product: formation of a series of poly-mannose structures, which contain mainly alpha-1,6- and some additional alpha-1,2-linked mannoses); GDP-mannose + oligosaccharide acceptor -> GDP + alpha-mannosyl-1,6-oligosaccharide (Mnn9p is associated in two distinct multi-protein complexes, both having alpha-1,6-mannosyltransferase activity, they add multiple mannosyl residues forming hypermannose structures, Och1p adds the initiating alpha-1,6-mannose residue to an N-linked Man8GlcNAc2 structure, the Mnn9p-containing protein complexes add further alpha-1,6-mannose residues synthesizing the backbone of the outer chain of N-linked glycans); Mnn9p, no acceptor: alpha-1,2-mannobiose
Localisation: Golgi apparatus (Mnn9p, primarily localized to the cis Golgi, type II transmembrane protein)
pH optimum: 7.2 (assay at)
Temperature optimum: 30 °C (assay at)
Names used: Mnn9p (Saccharomyces cerevisiae, part of two elongating alpha-1,6-mannosyltransferase complexes); Och1p (Saccharomyces cerevisiae, initiating alpha-1,6-mannosyltransferase)

Yoko-o, T.; Tsukahara, K.; Watanabe, T.; Hata-Sugi, N.; Yoshimatsu, K.; Nagasu, T.; Jigami, Y. Schizosaccharomyces pombe och1+ encodes alpha-1,6-mannosyltransferase that is involved in outer chain elongation of N-linked oligosaccharides (2001), FEBS Lett., 489, 75-80.
Organisms: Schizosaccharomyces pombe
Protein: och1 (Q9UTR6) (strains JY741 and L972)
Reaction and mechanism: GDP-mannose + Man8GlcNAc = GDP + Man9GlcNAc (requires Mn2+, in Saccharomyces cerevisiae, this enzyme catalyses an essential step in the outer chain elongation of N-linked oligosaccharides, Man8GlcNAc and Man9GlcNAc are equally good substrates)
Natural substrates and products: SpOch1p is a key enzyme in outer chain elongation of N-linked oligosaccharides on glycoproteins
Substrates and products: GDP-mannose + pyridylaminated Man5GlcNAc2 -> GDP + pyridylaminated Man6GlcNAc2 (incorporates alpha-1,6-linked mannose, poor substrate); GDP-mannose + pyridylaminated Man6GlcNAc2 -> GDP + pyridylaminated Man7GlcNAc2 (incorporates alpha-1,6-linked mannose); GDP-mannose + pyridylaminated Man7GlcNAc2 -> GDP + pyridylaminated Man8GlcNAc2 (incorporates alpha-1,6-linked mannose); GDP-mannose + pyridylaminated Man8GlcNAc2 -> GDP + pyridylaminated Man9GlcNAc2 (incorporates alpha-1,6-linked mannose); GDP-mannose + pyridylaminated Man9GlcNAc2 -> GDP + pyridylaminated Man10GlcNAc2 (incorporates alpha-1,6-linked mannose); GDP-mannose + pyridylaminated oligosaccharide acceptor -> GDP + pyridylaminated alpha-mannosyl-1,6-oligosaccharide (incorporates alpha-1,6-linked mannose, substrate specificity); SpOch1p has a wider substrate specificity than ScOch1p from Saccharomyces cerevisiae
Variants: disruption mutant of och1+: viable, slow-growing phenotype, temperature- and hygromycin B-sensitive, no synthesis of outer chains on acid phosphatase; W266stop (inactive mutant strain 7X4 with a nonsense mutation resulting in a truncated Och1p, temperature- and hygromycin B-sensitive, no synthesis of outer chains on acid phosphatase)
pH optimum: 7.5 (assay at)
Temperature optimum: 30 °C (assay at)
Cloning: och1+ gene, sequencing
Names used: alpha-1,6-mannosyltransferase; GDP-mannose:glycolipid 1,6-alpha-D-mannosyltransferase; glycolipid 6-alpha-mannosyltransferase; glycoprotein alpha1-6-mannosyltransferase; mannosyltransferase, guanosine diphosphomannose-glycoprotein alpha1-6-; och1+; SpOch1p (och1+ gene product, Schizosaccharomyces pombe)

Karhinen, L.; Makarow, M. Activity of recycling Golgi mannosyltransferases in the yeast endoplasmic reticulum (2004), J. Cell Sci., 117, 351-358.
Organisms: Saccharomyces cerevisiae
Natural substrates and products: Och1p is responsible for starting the extension of the primary N-glycans in the Golgi by addition of an alpha-1,6-mannose residue to the core glycan of glycoproteins
Substrates and products: Och1p adds one alpha-1,6-linked mannose residue to the core glycan of glycoproteins, e.g. pro-carboxypeptidase Y, the soluble cell wall protein Scw4p
Localisation: endoplasmic reticulum (enzyme recycles between the Golgi and the endoplasmic reticulum, Och1p functions in the endoplasmic reticulum when allowed to accumulate there together with substrate proteins); Golgi apparatus (enzyme recycles between the Golgi and the endoplasmic reticulum, but normally functions in the cis-Golgi)
Variants: strain with deletion of the OCH1 gene
Names used: Och1p

Todorow, Z.; Spang, A.; Carmack, E.; Yates, J.; Schekman, R. Active recycling of yeast Golgi mannosyltransferase complexes through the endoplasmic reticulum (2000), Proc. Natl. Acad. Sci. USA, 97, 13643-13648.
Organisms: Saccharomyces cerevisiae
Natural substrates and products: Mnn9p is involved in the formation of mannan chains in the Golgi
Substrates and products: GDP-mannose + oligosaccharide acceptor -> GDP + alpha-mannosyl-1,6-oligosaccharide (Mnn9p is a component of two distinct multi-protein complexes, both having alpha-1,6-mannosyltransferase activity: a complex of Mnn9p and Van1p and a complex of Mnn9p, Anp1p, Mnn10p, Mnn11p and Hoc1p)
Localisation: endoplasmic reticulum (the Mnn9p-containing multi-protein complexes cycle back and forth between the endoplasmic reticulum and Golgi, type II transmembrane protein); Golgi apparatus (Mnn9p, cis Golgi, the Mnn9p-containing multi-protein complexes cycle back and forth between the endoplasmic reticulum and Golgi, type II transmembrane protein)
Names used: Mnn9p (Saccharomyces cerevisiae)

Barnay-Verdier, S.; Boisrame, A.; Beckerich, J.M. Identification and characterization of two alpha-1,6-mannosyltransferases, Anl1p and Och1p, in the yeast Yarrowia lipolytica (2004), Microbiology, 150, 2185-2195.
Organisms: Yarrowia lipolytica
Protein: isoforms Anl1p and Och1p
Natural substrates and products: involved in N-glycosylation pathway
Localisation: Golgi apparatus (OCH1p)
Variants: OCH1 and Anl1 deletion strains, increased sensitivity to sodium dodecyl sulfate, and to Calcofluor White
Subunits: sequence of Anl1p contains a putative transmembrane domain, enzyme interacts with YlMnn9p
Cloning: ANL1 and OCH1 gene
Names used: Anl1p; Anp1p

Kitajima, T.; Chiba, Y.; Jigami, Y. Saccharomyces cerevisiae alpha1,6-mannosyltransferase has a catalytic potential to transfer a second mannose molecule (2006), FEBS J., 273, 5074-5085.
Organisms: Saccharomyces cerevisiae
Natural substrates and products: the N-linked oligosaccharide modification in the Golgi apparatus is initiated by alpha1,6-mannosyltransferase (encoded by the OCH1 gene) with the addition of mannose to the Man8GlcNAc2 or Man9GlcNAc2 endoplasmic reticulum intermediates
Substrates and products: alpha-D-mannose + Manalpha(1,6)[Manalpha(1,3)]Manalpha(1,6)[Manalpha(1,2)Manalpha(1,2)Manalpha(1,3)]Manbeta(1,4)GlcNAcbeta(1,4)GlcNAc-pyridylamine -> ? (recombinant enzyme shows 28.8% of the activity with Manalpha(1,2)Manalpha(1,6)[Manalpha(1,3)]Manalpha(1,6)[Manalpha(1,2)Manalpha(1,2)Manalpha(1,3)]Manbeta(1,4)GLcNAcbeta(1,4)GlcNAc-pyridylamine); GDP-mannose + Manalpha(1,2)Manalpha(1,6)[Manalpha(1,2)Manalpha(1,3)]Manalpha(1,6)[Manalpha(1,2)Manalpha(1,2)Manalpha(1,3)]Manbeta(1,4)GlcNAcbeta(1,4)GlcNAc-pyridylamine -> ? (recombinant enzyme shows 74.2% of the activity with Manalpha(1,2)Manalpha(1,6)[Manalpha(1,3)]Manalpha(1,6)[Manalpha(1,2)Manalpha(1,2)Manalpha(1,3)]Manbeta(1,4)GLcNAcbeta(1,4)GlcNAc-pyridylamine. Och1p has the catalytic potential to transfer two molecules of mannose to Manalpha(1,2)Manalpha(1,6)[Manalpha(1,2)Manalpha(1,3)]Manalpha(1,6)[Manalpha(1,2)Manalpha(1,2)Manalpha(1,3)]Manbeta(1,4)GlcNAcbeta(1,4)GlcNAc-pyridylamine. The second mannose is attached with alpha1,6-linkage to either the alpha1,6-linked or the alpha1,3-linked mannose that is attached to alpha1,6-linked mannose); GDP-mannose + Manalpha(1,2)Manalpha(1,6)[Manalpha(1,2)Manalpha(1,3)]Manalpha(1,6)[Manalpha(1,2)Manalpha(1,3)]Manbeta(1,4)GlcNAcbeta(1,4)GlcNAc-pyridylamine -> ? (recombinant enzyme shows 58.5% of the activity with Manalpha(1,2)Manalpha(1,6)[Manalpha(1,3)]Manalpha(1,6)[Manalpha(1,2)Manalpha(1,2)Manalpha(1,3)]Manbeta(1,4)GLcNAcbeta(1,4)GlcNAc-pyridylamine); GDP-mannose + Manalpha(1,2)Manalpha(1,6)[Manalpha(1,3)]Manalpha(1,6)[Manalpha(1,2)Manalpha(1,2)Manalpha(1,3)]Manbeta(1,4)GlcNAcbeta(1,4)GlcNAc-pyridylamine -> ?; GDP-mannose + Manalpha(1,2)Manalpha(1,6)[Manalpha(1,3)]Manalpha(1,6)[Manalpha(1,2)Manalpha(1,3)]Manbeta(1,4)GlcNAcbeta(1,4)GlcNAc-pyridylamine -> ? (recombinant enzyme shows 66.1% of the activity with Manalpha(1,2)Manalpha(1,6)[Manalpha(1,3)]Manalpha(1,6)[Manalpha(1,2)Manalpha(1,2)Manalpha(1,3)]Manbeta(1,4)GLcNAcbeta(1,4)GlcNAc-pyridylamine); GDP-mannose + Manalpha(1,6)[Manalpha(1,2)Manalpha(1,3)]Manalpha(1,6)[Manalpha(1,2)Manalpha(1,2)Manalpha(1,3)]Manbeta(1,4)GlcNAcbeta(1,4)GlcNAc-pyridylamine -> ? (recombinant enzyme shows 28.8% of the activity with Manalpha(1,2)Manalpha(1,6)[Manalpha(1,3)]Manalpha(1,6)[Manalpha(1,2)Manalpha(1,2)Manalpha(1,3)]Manbeta(1,4)GLcNAcbeta(1,4)GlcNAc-pyridylamine); GDP-mannose + Manalpha(1,6)[Manalpha(1,2)Manalpha(1,3)]Manalpha(1,6)[Manalpha(1,2)Manalpha(1,3)]Manbeta(1,4)GlcNAcbeta(1,4)GlcNAc-pyridylamine -> ? (recombinant enzyme shows 14.4% of the activity with Manalpha(1,2)Manalpha(1,6)[Manalpha(1,3)]Manalpha(1,6)[Manalpha(1,2)Manalpha(1,2)Manalpha(1,3)]Manbeta(1,4)GLcNAcbeta(1,4)GlcNAc-pyridylamine); GDP-mannose + Manalpha(1,6)[Manalpha(1,3)]Manalpha(1,6)[Manalpha(1,2)Manalpha(1,3)]Manbeta(1,4)GlcNAcbeta(1,4)GlcNAc-pyridylamine -> ? (recombinant enzyme shows 14.4% of the activity with Manalpha(1,2)Manalpha(1,6)[Manalpha(1,3)]Manalpha(1,6)[Manalpha(1,2)Manalpha(1,2)Manalpha(1,3)]Manbeta(1,4)GLcNAcbeta(1,4)GlcNAc-pyridylamine); Och1p has the potential to transfer two mannoses from GDP-mannose
Metals and ions: Mn2+ (no activity without addition of Mn2+)
pH optimum: 7.5 (recombinant enzyme)
pH range: 6.5-8.5 (the recombinant Och1p in Tris/malate buffer exhibits above 80% of maximum activity between pH 6.5 and pH 8.5)
Cloning: recombinant Och1p is expressed in Pichia pastoris as a secreted protein, after truncation of its transmembrane region and fusion with myc and histidine tags at the C-terminus
Purification: recombinant enzyme

Uccelletti, D.; Farina, F.; Rufini, S.; Magnelli, P.; Abeijon, C.; Palleschi, C. The Kluyveromyces lactis alpha1,6-mannosyltransferase KlOch1p is required for cell-wall organization and proper functioning of the secretory pathway (2006), FEMS Yeast Res., 6, 449-457.
Organisms: Kluyveromyces lactis
Natural substrates and products: the enzyme is required for cell-wall organization and proper functioning of the secretory pathway
Names used: alpha1,6-mannosyltransferase KlOch1p

Kim, M.W.; Kim, E.J.; Kim, J.Y.; Park, J.S.; Oh, D.B.; Shimma, Y.; Chiba, Y.; Jigami, Y.; Rhee, S.K.; Kang, H.A. Functional characterization of the Hansenula polymorpha HOC1, OCH1, and OCR1 genes as members of the yeast OCH1 mannosyltransferase family involved in protein glycosylation (2006), J. Biol. Chem., 281, 6261-6272.
Organisms: Ogataea angusta
Protein: OCH1 (Q56VL2)
Natural substrates and products: HpOCH1 is the key enzyme responsible for initiating N-linked outer chain biosynthesis by adding the first alpha-1,6-mannose residue onto the core oligosaccharide
Names used: HpOCH1; Och1p

Song, Y.; Choi, M.H.; Park, J.N.; Kim, M.W.; Kim, E.J.; Kang, H.A.; Kim, J.Y. Engineering of the yeast Yarrowia lipolytica for the production of glycoproteins lacking the outer-chain mannose residues of N-glycans (2007), Appl. Environ. Microbiol., 73, 4446-4454.
Organisms: Yarrowia lipolytica
Natural substrates and products: transfers an alpha-D-mannosyl residue from GDP-mannose into lipid-linked oligosaccharide, forming an alpha-(1-6)-D-mannosyl-D-mannose linkage
Localisation: membrane
pH optimum: 7.5 (in vitro alpha-1,6-mannosyltransferase activity assay)
Temperature optimum: 30 °C (in vitro alpha-1,6-mannosyltransferase activity assay)
Cloning: into the pGEMT-Easy vector
Application: drug development (along with the possibility of a lack of the immunogenic terminal alpha-1,3-mannose linkages in Yarrowia lipolytica, a Yloch1delta mutant strain can be exploited as a platform strain for developing another potential yeast system that can produce recombinant glycoproteins with human-compatible oligosaccharides)
Names used: alpha-1,6-mannosyltransferase; initiation-specific alpha-1,6-mannosyltransferase; YlOch1p

Goto, K.; Okawa, Y. Activity and stability of alpha- and beta-mannosyltransferases in Candida albicans cells cultured at high temperature and at low pH (2008), Biol. Pharm. Bull., 31, 1333-1336.
Organisms: Candida albicans, Candida albicans J-1012
Protein: and strain B-792 [Candida albicans, Candida albicans J-1012]
Natural substrates and products: transfers an alpha-D-mannosyl residue from GDP-mannose into lipid-linked oligosaccharide, forming an alpha-(1-6)-D-mannosyl-D-mannose linkage [Candida albicans, Candida albicans J-1012]
Substrates and products: GDP-mannose + pyridylamino-Manalpha1-3Man-alpha1-2Manalpha1-2Manalpha1-2Man -> ? (substrate for activity assay) [Candida albicans, Candida albicans J-1012]
Specific activity: relative activity at 27°C 81%, at 37°C 27%, strain B-792 alpha-1,6-MT [Candida albicans]; relative activity at 27°C 87%, at 37°C 46%, strain J-1012 alpha-1,6-MT [Candida albicans]
pH optimum: 7 (activity assay) [Candida albicans]
pH range: 2-7 (relative activity at pH 2 28%, at pH 7 100%, strain J-1012 alpha-1,6-MT) [Candida albicans]
Temperature optimum: 30 °C (activity assay) [Candida albicans]
Temperature range: 27-37 °C (strain J-1012 alpha-1,6-MT) [Candida albicans]
Purification: particulate enzyme fractions are obtained by centrifugation of Candida albicans cell homogenates [Candida albicans]
Names used: alpha-1,6-mannosyltransferase [Candida albicans]; alpha-1,6-MT [Candida albicans]; alpha-mannosyltransferase [Candida albicans]

Okamoto, M.; Yoko-o, T.; Miyakawa, T.; Jigami, Y. The cytoplasmic region of alpha-1,6-mannosyltransferase Mnn9p is crucial for retrograde transport from the Golgi apparatus to the endoplasmic reticulum in Saccharomyces cerevisiae (2008), Eukaryot. Cell, 7, 310-318.
Organisms: Saccharomyces cerevisiae
Natural substrates and products: transfers an alpha-D-mannosyl residue from GDP-mannose into lipid-linked oligosaccharide, forming an alpha-(1-6)-D-mannosyl-D-mannose linkage
Localisation: Golgi apparatus (cis-Golgi); membrane
Variants: M16/O16 (chimeric Mnn9p-Och1p protein, a peptide from the first to the 16th amino acids of Mnn9p is fused with a polypeptide from the 16th to the 480th amino acids of Och1p); M33/O37 (chimeric Mnn9p-Och1p protein, a peptide from the first to the 33th amino acids of Mnn9p is fused with a polypeptide from the 37th to the 480th amino acids of Och1p); M93/O80 (chimeric Mnn9p-Och1p protein, a peptide from the first to the 93th amino acids of Mnn9p is fused with a polypeptide from the 80th to the 480th amino acids of Och1p)
Cloning: as a fusion with the with green fluorescent protein, MNN9-OCH1 chimeric genes are constructed and cloned; as a fusion with the with red fluorescent protein, MNN9-OCH1 chimeric genes are constructed and cloned
Names used: alpha-1,6-mannosyltransferase; Mnn9p; Och1p

Barnay-Verdier, S.; Beckerich, J.M.; Boisrame, A. New components of Yarrowia lipolytica Golgi multi-protein complexes containing the alpha-1,6-mannosyltransferases YlMnn9p and YlAnl1p (2008), Curr. Genet., 54, 313-323.
Organisms: Yarrowia lipolytica
Protein: YALI0_F09878g (Q6C286) (Anl1p)
Localisation: Golgi apparatus
Names used: Anl1p (component of Golgi multi-protein complexes); Mnn9p (component of Golgi multi-protein complexes)

Izquierdo, L.; Mehlert, A.; Ferguson, M.A. The lipid-linked oligosaccharide donor specificities of Trypanosoma brucei oligosaccharyltransferases (2012), Glycobiology, 22, 696-703.
Organisms: Trypanosoma brucei
Protein: gene ALG12
Function: malfunction (the variant surface glycoprotein sVSG221 synthesized by the ALG12-/- parasites shows different glycosylation patterns to that synthesized by wild-type cells, changes in sVSG221 glycosylation induced by the deletion of the ALG12 gene, overview); physiological function (the TbALG12 gene encodes the alpha1-6-mannosyltransferase that converts Man7GlcNAc2-PP-Dol to Man8GlcNAc2-PP-Dol)
Names used: alpha1-6-mannosyltransferase; Dol-P-Man:Man7GlcNAc2-PP-Dol-alpha1-6-mannosyltransferase; TbALG12

Striebeck, A.; Robinson, D.A.; Schuettelkopf, A.W.; van Aalten, D.M. Yeast Mnn9 is both a priming glycosyltransferase and an allosteric activator of mannan biosynthesis (2013), Open Biology, 3, 130022.
Organisms: Saccharomyces cerevisiae, Saccharomyces cerevisiae ATCC 204508
Protein: MNN9 (P39107) [Saccharomyces cerevisiae, Saccharomyces cerevisiae ATCC 204508]
Substrates and products: 4-methylumbelliferyl-alpha-D-Man + GDP-mannose -> 4-methylumbelliferyl-alpha-D-Man-(1->6)-D-Man + GDP [Saccharomyces cerevisiae, Saccharomyces cerevisiae ATCC 204508]; GDP-mannose + 6-O-alpha-D-mannopyranosyl-D-mannopyranose -> GDP + alpha-(1->6)-D-mannotriose [Saccharomyces cerevisiae, Saccharomyces cerevisiae ATCC 204508]; both the presence and the priming activity of enzyme ScMnn9 are required for the formation of the alpha-1,6-mannose backbone of mannan proteins. Determination of the structure of the mannosyltransferase domain of ScMnn9 in complex with manganese and GDP, overview. Development of a coupled enzyme assay that involves Bacillus subtilis TN-31 aman6 (Aman6), an alpha-1,6-mannosidase, as only one additional enzyme, in contrast to the established glycosyltransferase assays where the release of GDP is measured by NADH oxidation through pyruvate kinase and lactate dehydrogenase [Saccharomyces cerevisiae, Saccharomyces cerevisiae ATCC 204508]
Metals and ions: Mn2+ (required, enzyme complex binding structure, overview) [Saccharomyces cerevisiae]; Ni2+, Mg2+, Ca2+, and Zn2+ cannot substitute for Mn2+ [Saccharomyces cerevisiae]
KM: steady-state kinetics of wild-type ScMnn9 enzyme [Saccharomyces cerevisiae]
Function: evolution (the enzyme belongs to the CAZy glycosyltransferase family GT-62 that contains metal-dependent, retaining mannosyltransferases that are predicted to possess the GT-A fold and use GDP-Man as their donor substrate) [Saccharomyces cerevisiae]; malfunction (cells expressing catalytically inactive ScMnn9p show growth kinetics comparable with those measured for cells lacking the enzyme, phenotypes of inactive enzyme mutants, overview) [Saccharomyces cerevisiae]; enzyme ScMnn9 possesses the GT-A fold and shows structural similarity to GT families 15 and 78. ScMnn9 possesses a unique extrusion that may act as a molecular ruler or multimerization domain [Saccharomyces cerevisiae]; physiological function (ScMnn9p catalytic activity is indispensable for mannoprotein synthesis in yeast. Yeast mannan biosynthesis is initiated by a Golgi-located complex (M-Pol I) of two GT-62 mannosyltransferases, Mnn9p and Van1p, that are conserved in fungal pathogens. Enzyme Mnn9 is both a priming glycosyltransferase and an allosteric activator of mannan biosynthesis, an allosteric activator for ScVan1 polymerase activity) [Saccharomyces cerevisiae]
Localisation: Golgi membrane (ScMnn9p enzyme is a type II membrane proteins, possessing a short cytosolic N-terminal domain followed by a transmembrane domain that is required for anchoring to the Golgi membrane) [Saccharomyces cerevisiae]
Variants: D236N (site-directed mutagenesis, D236 is the first aspartic acid in the canonical GT-A DxD catalytic motif, and mutation to the isosteric asparagine results in the loss of activity) [Saccharomyces cerevisiae]; D280N (site-directed mutagenesis, inactive mutant) [Saccharomyces cerevisiae]; H389A (site-directed mutagenesis, inactive mutant) [Saccharomyces cerevisiae]; construction of a yeast DELTAMNN9 enzyme deletion strain, presence of inactive full-length ScMnn9 protein partially rescues the DELTAMNN9 phenotype [Saccharomyces cerevisiae]; R209A (site-directed mutagenesis, inactive mutant) [Saccharomyces cerevisiae]
pH optimum: 7.5 (assay at) [Saccharomyces cerevisiae]
Temperature optimum: 20 °C (assay at) [Saccharomyces cerevisiae]
Crystal structure: purified recombinant wild-type and mutant enzymes, sitting drop vapour diffusion, mixing of 0.0005 ml of protein solution with 0.0005 ml of preciputation solution containing 0.1 M HEPES, pH 7.5, and 2 M ammonium sulfate, crystals are soaked in 50% Na-malonate, pH 7.5, containing mersalyl acid for 16 h at 20°C, crystals of ScMnn9-D236N mutant are transferred to 50% Na-malonate, pH 7.5, and soaked with 3 mM GDP and 10 mM MnCl2 for 10 min at 20°C, X-ray diffraction structure determination and analysis at 2.0-2.2 A resolution, modeling [Saccharomyces cerevisiae]
Cloning: recombinant expression of His6-tagged wild-type and mutant enzymes in Escherichia coli BL21(DE3) pLysS, expression of mutant enzymes in Saccharomyces cerevisiae strain BY4741 DELTAMNN9 [Saccharomyces cerevisiae]
Purification: recombinant His6-tagged wild-type and mutant enzymes from Escherichia coli BL21(DE3) pLysS by nickel affinity chromatography [Saccharomyces cerevisiae]
Names used: Mnn9 [Saccharomyces cerevisiae]; ScMnn9p [Saccharomyces cerevisiae]